SynGO synapse annotation of Snca
Organism: Mus musculus
Type: Gene Ontology causal activity model
Rationale: Quantification of the immunogold labelling of isolated synaptosomes using an alpha synuclein antibody. Specificity is controlled by a lack of immunostaining in an alpha/beta/gamma synuclein knockout mouse.. Experimental description: Material and Methods: Synaptosomes were prepared from 2-3 month old mice......
Gene products: Snca

Annotated activities:
1. activity of Snca [cell fractionation, electron microscopy, immunodetection assay, qualitative western immunoblotting: PMID 28052246]
   occurs in: synaptic vesicle membrane (part of brain) [PMID 28052246]